A glycan

## Properties
* Mass: 545.5
* Composition: (Glc)2 (GlcNAc)1

This glycan is (Glc)2 (GlcNAc)1.
KEGG glycan G09713

## Cross-references
* CCSD
* GlyTouCan: G93802WF
* JCGGDB: JCGG-STR014905
